HSL7 (SGD:S000000337)
Organism: Saccharomyces cerevisiae S288C
Type: Gene Ontology causal activity model

Annotated activities:
- HSL7 acts in regulation of cell cycle [mutant phenotype: PMID 8647431]
- HSL7 acts in protein catabolic process (input SWE1) [mutant phenotype: PMID 23042131]
- HSL7 acts in G2/M transition of mitotic cell cycle [mutant phenotype: PMID 10490630]
- HSL7 has protein-arginine omega-N monomethyltransferase activity [direct assay: PMID 16426232]
- HSL7 has protein-arginine omega-N symmetric methyltransferase activity [direct assay: PMID 18515076]
Other statements:
- HSL7 (located in cellular bud neck septin collar) [direct assay: PMID 23389636]
- HSL7 (located in cellular bud neck septin ring) [direct assay: PMID 10490648]
- HSL7 (located in cellular bud neck) [high throughput direct assay: PMID 22842922]
- HSL7 (located in cytoplasm) [high throughput direct assay: PMID 22842922]
- HSL7 (located in outer plaque of spindle pole body) [direct assay: PMID 11408575]